MNXR114354: dTDP-4-oxo-2,6-dideoxy-D-allose:NADP+ 3-oxidoreductase

Reaction: dTDP-4-oxo-2,6-dideoxy-D-allose (MNXM11453) + NADP(+) (MNXM5) = 3 H(+) (MNXM1) + dTDP-3,4-didehydro-2,6-dideoxy-alpha-D-glucose (MNXM6260) + NADPH (MNXM738702)
Mass and charge balanced.
Compounds:
- dTDP-4-oxo-2,6-dideoxy-D-allose (MNXM11453; chebi:29722), C16H24N2O14P2, charge 0, SMILES CC1=CN([C@H]2C[C@H](O)[C@@H](COP(=O)(O)OP(=O)(O)O[C@@H]3C[C@H](O)C(=O)[C@@H](C)O3)O2)C(=O)NC1=O
- NADP(+) (MNXM5; chebi:58349), C21H25N7O17P3, charge -3, SMILES NC(=O)C1=CC=C[N+]([C@@H]2O[C@H](COP(=O)([O-])OP(=O)([O-])OC[C@H]3O[C@@H](N4C=NC5=C4N=CN=C5N)[C@H](OP(=O)([O-])[O-])[C@@H]3O)[C@@H](O)[C@H]2O)=C1
- H(+) (MNXM1; mnx:PROTON), H, charge 1, SMILES [H+]
- dTDP-3,4-didehydro-2,6-dideoxy-alpha-D-glucose (MNXM6260; chebi:84540), C16H20N2O14P2, charge -2, SMILES CC1=CN([C@H]2C[C@H](O)[C@@H](COP(=O)([O-])OP(=O)([O-])O[C@@H]3CC(=O)C(=O)[C@@H](C)O3)O2)C(=O)NC1=O
- NADPH (MNXM738702; chebi:57783), C21H26N7O17P3, charge -4, SMILES NC(=O)C1=CN([C@@H]2O[C@H](COP(=O)([O-])OP(=O)([O-])OC[C@H]3O[C@@H](N4C=NC5=C4N=CN=C5N)[C@H](OP(=O)([O-])[O-])[C@@H]3O)[C@@H](O)[C@H]2O)C=CC1
EC numbers: 1.1.1.-

The same reaction in each source database:
- KEGG R11051 (dTDP-4-oxo-2,6-dideoxy-D-allose:NADP+ 3-oxidoreductase): dTDP-3,4-dioxo-2,6-dideoxy-D-glucose + NADPH + H+ <=> dTDP-4-oxo-2,6-dideoxy-D-allose + NADP+
